4,21-Dehydrogeissoschizine (cpd02308) in ModelSEED biochemistry

formula C21H23N2O3, charge 1, mass 351.0; SMILES C/C=C1/C=[N+]2CCc3c([nH]c4ccccc34)[C@@H]2C[C@@H]1C(=CO)C(=O)OC; InChIKey CUHFIPBCFIPFJM-JXSBNBLESA-O

Synonyms: methyl (19E)-16-(hydroxymethylidene)-4,21-didehydrocoryn-19-en-4-ium-17-oate; methyl (19E)-16-(hydroxymethylidene)coryna-4(21),19-dien-4-ium-17-oate

KEGG C03677; MetaCyc 421-DEHYDROGEISSOSCHIZINE; ChEBI 17294

Formed in:
- NADP + Geissoschizine <=> NADPH + 4,21-Dehydrogeissoschizine (rxn02722, EC 1.3.1.36)
- 4,21-Dehydrocorynantheine aldehyde <=> 4,21-Dehydrogeissoschizine (rxn04057)
- Strictosidine aglycone <=> H2O + 4,21-Dehydrogeissoschizine (rxn24705)
Consumed in:
- 4,21-Dehydrogeissoschizine => H+ + Cathenamine (rxn04078)
- 3 H+ + 4,21-Dehydrogeissoschizine <=> Stemmadenine (rxn04083)
- 4,21-Dehydrogeissoschizine <=> 19-epi-Cathenamine (rxn04104)